Interaction between the TGFB signaling pathway and HCV core protein
Hepatitis C virus core protein modulates several signaling pathways involved in hepatocellular carcinoma. Shahab Mahmoudvand, et al. World J Gastroenterol. 2019 Jan 7;25(1):42-58. PMC6328967, Figure 2

Interaction between the TGF-β signaling pathway and HCV core protein. TGF-β regulates target gene transcription via canonical (Smad-dependent) and non-canonical (Smad-independent) pathways, and HCV core protein modulates TGF-β signaling pathway in various ways. For detailed information, see text. TGF-β: Transforming growth factor β; HCV: Hepatitis C virus; TβR: TGF-β receptor; ROS: Receptor tyrosine kinase c-ros oncogene 1; TFs: Transcription factors; Smad: Small mothers against decapentaplegic; RhoA: Ras homolog gene family member A; MEKK: Mitogen-activated protein kinase kinase; RAS: Rat sarcoma; ERK: Extracellular signal-regulated kinase; JNKs: Jun N-terminal kinases; P160ROCK: Rho-associated coiled-coil containing protein kinase 1; SBEs: SMAD-binding elements; TBE: T-box binding element.

Possible Mus musculus genes, matched automatically to the figure's text: Smad2, Smad3, Smad4, Rhoa, ras
